# GRM3-GRM7 complex

Organism: Homo sapiens
Source: CORUM
Cell line: COS-7 cells
Purification: fluorescent resonance energy transfer
Reference: PMID 20826542

Subunits (2):
- GRM3 (glutamate metabotropic receptor 3): Metabotropic glutamate receptor 3; 1 copies
- GRM7 (glutamate metabotropic receptor 7): Metabotropic glutamate receptor 7; 1 copies

Synonyms: mGluR3-mGluR7 complex
Functions: G protein-coupled receptor signaling pathway; G protein-coupled glutamate receptor signaling pathway; glutamate receptor activity
